# far upstream element-binding protein
KEGG ortholog K13210
Symbol: FUBP

## Functional classification
* KEGG Orthology (KO) > Brite Hierarchies > Protein families: genetic information processing > Messenger RNA biogenesis
* KEGG Orthology (KO) > Brite Hierarchies > Protein families: genetic information processing > Spliceosome
* Messenger RNA biogenesis > Eukaryotic type > mRNA surveillance and transport factors > Factors involved in mRNA localization > Trans-acting binding proteins
* Spliceosome > Other splicing related proteins > Spliceosome associated proteins (SAPs) > Other SAPs

## Genes in model organisms
* Homo sapiens (human): KHSRP, FUBP1, FUBP3
* Mus musculus (house mouse): Khsrp, Fubp3, Fubp1
* Drosophila melanogaster (fruit fly): Psi
* Caenorhabditis elegans (nematode): fubl-1
* Arabidopsis thaliana (thale cress): AT1G33680, AT2G25970, AT4G10070
* Rattus norvegicus (rat): Khsrp, Fubp3, Fubp1
* Danio rerio (zebrafish): fubp1, fubp3, khsrp
* Oryza sativa japonica (Japanese rice): 4328770, 9266838

## References
* Duncan R et al. A sequence-specific, single-strand binding protein activates the far upstream element of c-myc and defines a new DNA-binding motif. Genes Dev 8:465-80 (1994) PMID:8125259
* Davis-Smyth T et al. The far upstream element-binding proteins comprise an ancient family of single-strand DNA-binding transactivators. J Biol Chem 271:31679-87 (1996) PMID:8940189
